Organism: Halalkalibacterium halodurans (strain ATCC BAA-125 / DSM 18197 / FERM 7344 / JCM 9153 / C-125) (Bacillus halodurans)

Member: Acyl carrier protein, gene acpP (BH2490), UniProt Q9KA04
  Location: Cytoplasm
  Function: Carrier of the growing fatty acid chain in fatty acid biosynthesis.
  Evidence for the pathway: by sequence model
Member: Beta-ketoacyl-[acyl-carrier-protein] synthase III 1, gene fabH1 (BH2883), UniProt Q9K8W9, EC 2.3.1.180
  malonyl-[ACP] + acetyl-CoA + H(+) = 3-oxobutanoyl-[ACP] + CO2 + CoA [RHEA:12080]
  Location: Cytoplasm
  Evidence for the pathway: by sequence model
Member: Beta-ketoacyl-[acyl-carrier-protein] synthase III 2, gene fabH2 (BH0764), UniProt Q9KET5, EC 2.3.1.180
  malonyl-[ACP] + acetyl-CoA + H(+) = 3-oxobutanoyl-[ACP] + CO2 + CoA [RHEA:12080]
  Location: Cytoplasm
  Function: Catalyzes the condensation reaction of fatty acid synthesis by the addition to an acyl acceptor of two carbons from malonyl-ACP. Catalyzes the first condensation reaction which initiates fatty acid synthesis and may therefore play a role in governing the total rate of fatty acid production. Possesses both acetoacetyl-ACP synthase and acetyl transacylase activities. Its substrate specificity determines the biosynthesis of branched-chain and/or straight-chain of fatty acids.
  Evidence for the pathway: by sequence model

Pathway: fatty acid biosynthesis (lipid metabolism) in Halalkalibacterium halodurans (strain ATCC BAA-125 / DSM 18197 / FERM 7344 / JCM 9153 / C-125) (Bacillus halodurans).
